(R,R)ZX-5 promotes choroidal blood flow through PI3K/Akt and Akt-Ca2+-eNOS pathway and inhibits CNV through inhibiting angiogenesis
Molecular Mechanisms of (R,R)ZX-5 on NO Synthesis and Its Anti-Angiogenic Effect. Li Pan, et al. Int J Mol Sci. 2012;13(3):2717-2726. PMC3317683, F3

Possible Homo sapiens genes, matched automatically to the figure's text: PIK3CA, AKT3, AKT1, PIK3R3, NOS3, AKT2, CCND1, PIK3R6, PIK3R4, PIK3CG, PIK3CB, PIK3CD, PIK3R5
